Tubulin alpha-1A chain (gene TUBA1A, UniProt Q71U36, HMDBP08593, locus 12q13.12); also called Alpha-tubulin 3, Tubulin B-alpha-1, Tubulin alpha-3 chain

Organism: Homo sapiens
EC: 3.6.5.-
Location: Cytoplasmic
General function: Involved in structural molecule activity
Specific function: Tubulin is the major constituent of microtubules. It binds two moles of GTP, one at an exchangeable site on the beta chain and one at a non-exchangeable site on the alpha-chain
Domains: Tubulin (PF00091), Tubulin_C (PF03953)

Associated metabolites
Guanosine triphosphate; Albendazole (PMID 11343808, 19846910, 10592235); Vinblastine (PMID 18220533, 1818332, 9664292, 15579115, 14619954); Mebendazole (PMID 8139621, 15500920, 11444621, 12099434, 17662615, 10592235)

Gene Ontology
Component: microtubule; macromolecular complex; protein complex
Function: guanyl nucleotide binding; gtpase activity; structural molecule activity; gtp binding; guanyl ribonucleotide binding; binding; nucleoside-triphosphatase activity; purine nucleotide binding; pyrophosphatase activity; hydrolase activity, acting on acid anhydrides, in phosphorus-containing anhydrides; hydrolase activity, acting on acid anhydrides; hydrolase activity; catalytic activity; nucleotide binding
Process: protein complex assembly; cellular process; cellular component organization or biogenesis; cellular component organization; cellular component assembly; macromolecular complex assembly; cellular protein complex assembly; microtubule-based process; microtubule-based movement; protein polymerization

References
PMID 14702039, PMID 15489334, PMID 18669648, PMID 19369195, PMID 17081983, PMID 19413330, PMID 19524510, PMID 11504633, PMID 3839072, PMID 6646120, PMID 17584854